A compound

Properties:
Formula: C21H34O4
Exact mass: 350.2457
Mol weight: 350.49

Reactions:
this compound + NAD+ <=> 3alpha,21-Dihydroxy-5beta-pregnane-11,20-dione + NADH + H+ (R04844, EC 1.1.1.53)

Pathways:
Steroid hormone biosynthesis (map00140)

The compound described above: 3alpha,20alpha,21-Trihydroxy-5beta-pregnan-11-one
KEGG compound C05483

Cross-references:
PubChem: 7843
ChEBI: 1689
J-GLOBAL: J2.755.996D
